A human gene variant entry

## Variations
  mutations; OmimVar: 602991

## Networks
  TGFB signaling (nt06507)

## Diseases
  Brachydactyly (H00482)
  Multiple synostosis syndrome (H00484)
  Tarsal-carpal coalition syndrome (H00778)
  Proximal symphalangism (H00851)

Name of this variant: NOG mutation
KEGG variant 9241v1, Homo sapiens
Type: Loss of function
Gene: NOG  noggin

## References
  Wu M et al. TGF-beta and BMP signaling in osteoblast, skeletal development, and bone formation, homeostasis and disease. Bone Res 4:16009 (2016) PMID:27563484
